Pathway figure: Simplified flavonoid biosynthetic pathway
Paper: Understanding the Composition, Biosynthesis, Accumulation and Transport of Flavonoids in Crops for the Promotion of Crops as Healthy Sources of Flavonoids for Human Consumption. Yee-Shan Ku, et al. Nutrients. 2020 Jun;12(6):1717. PMC7352743, F2

Caption: Simplified flavonoid biosynthetic pathway. All classes of flavonoids can be further modified to yield different derivatives with a variety of functions, such as storage and transportation. Malonyl-CoA results from the carboxylation of acetyl-CoA, which is a product of glycolysis and fatty acid β-oxidation. PAL: phenylalanine ammonia-lyase; C4H: cinnamate 4-hydroxylase; 4CL: 4-coumarate-CoA ligase; CHS: chalcone synthase; CHR: chalcone reductase; CHI: chalcone isomerase; IFS: isoflavone synthase; FNS: flavone synthase; FLS: flavonol synthase; F3H: flavanone 3-hydroxylase; F3’H: flavanone 3’-hydroxylase; DFR: dihydroflavonol 4-reductase; LDOX: leucoanthocyanidin dioxygenase; UFGT: UDP-glucose: flavonoid-3-O-glycosyltransferase; LAR: leucoanthocyanidin reductase.
